Enzyme: cis-abienol synthase
EC 4.2.3.140
Class: Lyases > Carbon-oxygen lyases > Acting on phosphates
Systematic name: (13E)-8alpha-hydroxylabd-13-en-15-yl-diphosphate-lyase (cis-abienol-forming)
Also called: Z-abienol synthase; CAS; ABS

[Reaction]
(13E)-8alpha-hydroxylabd-13-en-15-yl diphosphate = cis-abienol + diphosphate

[Reactions in KEGG]
Copal-8-ol diphosphate <=> cis-Abienol + Diphosphate (R10276)

[Substrates]
(13E)-8alpha-hydroxylabd-13-en-15-yl diphosphate

[Products]
cis-abienol; diphosphate

[Pathways]
Diterpenoid biosynthesis (map00904)
Biosynthesis of secondary metabolites (map01110)

[Comment]
Isolated from the plants Abies balsamea (balsam fir) [1] and Nicotiana tabacum (tobacco) [2].

[Orthologs]
copal-8-ol diphosphate hydratase / cis-abienol synthase (CAS, K20518)
cis-abienol synthase (ABS, K20517)

[History]
EC 4.2.3.140 created 2012

[References]
Zerbe P et al. Bifunctional cis-abienol synthase from Abies balsamea discovered by transcriptome sequencing and its implications for diterpenoid fragrance production. J Biol Chem 287:12121-31 (2012) PMID:22337889
Sallaud C et al. Characterization of two genes for the biosynthesis of the labdane diterpene Z-abienol in tobacco (Nicotiana tabacum) glandular trichomes. Plant J 72:1-17 (2012) PMID:22672125
